Candidate Homo sapiens genes, from OCR of the figure and alias matching: EGF, SRC, EGFR

Caption: nAChR-mediated mitogen-activated protein kinase (MAPK) activation in squamous cell carcinoma and adenocarcinoma is mediated by the scaffolding protein β-arrestin, which binds to and recruits Src to the receptors and stimulates the Raf/MAPK pathway. MAPK activation functions with the PI3K/Akt and the EGFR/Raf/MAPK signaling pathways, both activated by Ca2+ influx through nAChRs, to induce phosphorylation and activation of transcription factors, further regulate downstream gene transcription and protein expression, provoke cell proliferation, anti-apoptosis, tumor invasion, and therapy resistance.
Paper: Lung carcinoma signaling pathways activated by smoking. Jing Wen, et al. Chin J Cancer. 2011 Aug;30(8):551-558. PMC4013405, F3
Pathway figure: nAChR-mediated signaling in lung squamous cell carcinomas and adenocarcinomas
